Crosstalk between adipose tissue and the microbiota-gut-brain axis in metabolic diseases
Crosstalk between adipose tissue and the microbiota-gut-brain axis in metabolic diseases. Ziwei Yu, et al. Int J Biol Sci. 2022;18(4):1706-1723. PMC8898354, F1

Bidirectional pathways within the MGBA concerning the pathogenesis of metabolic diseases. For the pathway from the gut to the brain, the intestinal microbiota secretes metabolites to promote the release of intestinal peptide hormones and neurotransmitters ,,, along with the conversion of bile acids. The conjugated bile acids are transferred from bile duct and combine the farnesoid X receptor (FXR) in ileal enterocytes to be reabsorbed into the liver via circulation . These endocrine signals induced by microbiota could directly or indirectly maintain the peripheral metabolic homeostasis. Alternatively, intestinal microbiota-derived endocrine signals are associated with metabolic-related encephalic regions through the "enteroendocrine cells-enteric nervous system-vagus nerve" pathway ,. The molecular pathways via the arcuate nucleus (ARC), the paraventricular nucleus (PVN), and the area postrema (AP) mainly control the balance of appetite, regulating the occurrence and development of obesity ,,,,, while these pathways could also regulate glucose uptake of the pancreas, liver through the autonomic nerve system (ANS) ,. Notably, the central insulin resistance, which has also been proven to be pathogeny of the T2DM ,, is also induced by the abnormal sensitivity or secretion of peripheral insulin initiated by intestinal microbiota or its metabolites . For the pathway from the brain to the gut, the anomalous ANS or HPA axis-derived signals could regulate the Bacteroidetes/Firmicutes ratio, which is vital in the development of obesity ,. Interestingly, abnormal HPA axis signatures also contribute to hypercorticosteremia, which constitutes risk factors of obesity . Following studies could further investigate the relationship between hypercorticosteremia and the 'brain-microbiota-obesity' axis.

Candidate Homo sapiens genes, from OCR of the figure and alias matching: PYY, CCK, ARC
Candidate Mus musculus genes, from OCR of the figure and alias matching: Pyy, Cck, Arc, ap
